HMGN2P5 (Homo sapiens): relations recorded in Comparative Toxicogenomics Database

HMGN2P5 is affected by methylparaben [PMID 31745603]; sodium arsenite [PMID 34032870].